Pathway: molybdopterin biosynthesis
Organism: Salmonella typhimurium (strain LT2 / SGSC1412 / ATCC 700720)

Class: Cofactor biosynthesis

Member: GTP 3',8-cyclase, gene moaA (STM0802), UniProt P65386, EC 4.1.99.22
  GTP + AH2 + S-adenosyl-L-methionine = (8S)-3',8-cyclo-7,8-dihydroguanosine 5'-triphosphate + 5'-deoxyadenosine + L-methionine + A + H(+) [RHEA:49576]
  Cofactors: [4Fe-4S] cluster
  Function: Catalyzes the cyclization of GTP to (8S)-3',8-cyclo-7,8-dihydroguanosine 5'-triphosphate.
  Evidence for the pathway: by sequence model
Member: Cyclic pyranopterin monophosphate synthase, gene moaC (STM0804), UniProt Q8ZQQ1, EC 4.6.1.17
  (8S)-3',8-cyclo-7,8-dihydroguanosine 5'-triphosphate = cyclic pyranopterin phosphate + diphosphate [RHEA:49580]
  Evidence for the pathway: by sequence model
Member: Molybdopterin synthase catalytic subunit, gene moaE (STM0806), UniProt P65398, EC 2.8.1.12
  2 [molybdopterin-synthase sulfur-carrier protein]-C-terminal-Gly-aminoethanethioate + cyclic pyranopterin phosphate + H2O = molybdopterin + 2 [molybdopterin-synthase sulfur-carrier protein]-C-terminal Gly-Gly + 2 H(+) [RHEA:26333]
  Function: Converts molybdopterin precursor Z into molybdopterin. This requires the incorporation of two sulfur atoms into precursor Z to generate a dithiolene group. The sulfur is provided by MoaD (By similarity).
Member: Molybdopterin molybdenumtransferase, gene moeA (STM0846), UniProt Q56066, EC 2.10.1.1
  adenylyl-molybdopterin + molybdate = Mo-molybdopterin + AMP + H(+) [RHEA:35047]
  Cofactors: Mg(2+)
  Function: Catalyzes the insertion of molybdate into adenylated molybdopterin with the concomitant release of AMP.
Member: Molybdopterin-synthase adenylyltransferase, gene moeB (STM0845), UniProt Q56067, EC 2.7.7.80
  [molybdopterin-synthase sulfur-carrier protein]-C-terminal Gly-Gly + ATP + H(+) = [molybdopterin-synthase sulfur-carrier protein]-C-terminal Gly-Gly-AMP + diphosphate [RHEA:43616]
  Cofactors: Zn(2+)
  Function: Catalyzes the adenylation by ATP of the carboxyl group of the C-terminal glycine of sulfur carrier protein MoaD.
